Anilide derivative, anti-inflammatory
KEGG drug group DG01981

[Class]
  Anti-inflammatory

[Members]
  D00217  Acetaminophen (JP19/USP); Paracetamol (INN)  <JP/US>
  D00569  Phenacetin (JAN/INN)
  D01116  Bucetin (JAN/INN)
  Propacetamol
  D07294  Propacetamol (INN)
  D08434  Propacetamol hydrochloride
  D03181  Butacetin (USAN)
